Signaling by EGFRvIII in Cancer (SBML model, repository LucaSforza/sbml2sim)

Organism: Homo sapiens
Publication: PMID 11087732
Annotated as: Reactome R-HSA-5637812

EGFRvIII (EGFR V30_R297delinsG) is the most prevalent EGFR variant in glioblastoma, but it is also found in other cancer types. In-frame deletion of the ligand binding domain in EGFRvIII is frequently accompanied with genomic amplification, resulting in over-expression of EGFRvIII. EGFRvIII dimerizes and autophosphorylates spontaneously and is therefore constitutively active (Fernandes et al. 2001)

Compartments: plasma membrane GO:0005886; cytosol GO:0005829; extracellular region GO:0005576

Species
- p-4Y-PLCG1 [plasma membrane] [plasma membrane]: symbol species_167679; UniProt P19174 PLCG1; Reactome R-HSA-167679; Reactome R-MMU-167679; Reactome R-RNO-167679; Reactome R-CFA-167679; Reactome R-BTA-167679; Reactome R-SSC-167679; Reactome R-DRE-167679. Derived from a Reactome EntityWithAccessionedSequence. This is a protein
- EGFRvIII mutant:HSP90:CDC37 [plasma membrane] [plasma membrane]: symbol species_1248004; Reactome R-HSA-1248004; UniProt Q16543 CDC37; UniProt P07900 HSP90AA1; UniProt P00533 EGFR. Derived from a Reactome Complex. Here is Reactomes nested structure for this complex: (2xQ16543, 2xP07900, P00533). Reactome uses a nested structure for complexes, which cannot be fully represented in SBML Level 3 Version 1 core
- CDC37 [cytosol] [cytosol]: symbol species_1225828; Reactome R-HSA-1225828; UniProt Q16543 CDC37; Reactome R-MMU-1225828; Reactome R-RNO-1225828; Reactome R-CFA-1225828; Reactome R-BTA-1225828; Reactome R-SSC-1225828; Reactome R-DRE-1225828. Derived from a Reactome Complex. Here is Reactomes nested structure for this complex: (2xQ16543). Reactome uses a nested structure for complexes, which cannot be fully represented in SBML Level 3 Version 1 core
- p-5Y-EGFRvIII:GRB2:SOS1 [plasma membrane] [plasma membrane]: symbol species_5637697; Reactome R-HSA-5637697; UniProt Q07889 SOS1; UniProt Q16543 CDC37; UniProt P62993 GRB2; UniProt P07900 HSP90AA1; UniProt P00533 EGFR. Derived from a Reactome Complex. Here is Reactomes nested structure for this complex: (Q07889, 4xQ16543, P62993, 4xP07900, 2xP00533). Reactome uses a nested structure for complexes, which cannot be fully represented in SBML Level 3 Version 1 core
- HSP90 [cytosol] [cytosol]: symbol species_1221657; Reactome R-HSA-1221657; UniProt P07900 HSP90AA1; Reactome R-MMU-1221657; Reactome R-RNO-1221657; Reactome R-CFA-1221657; Reactome R-BTA-1221657; Reactome R-SSC-1221657; Reactome R-DRE-1221657. Derived from a Reactome Complex. Here is Reactomes nested structure for this complex: (2xP07900). Reactome uses a nested structure for complexes, which cannot be fully represented in SBML Level 3 Version 1 core
- p21 RAS:GDP [plasma membrane] [plasma membrane]: symbol species_109796; Reactome R-HSA-109796; UniProt P01112 HRAS; UniProt P01116 KRAS; CHEBI:58189; UniProt P01111 NRAS; Reactome R-MMU-109796; Reactome R-RNO-109796; Reactome R-CFA-109796. Derived from a Reactome Complex. Here is Reactomes nested structure for this complex: (P01112, P01116, 58189, P01116, P01111). Reactome uses a nested structure for complexes, which cannot be fully represented in SBML Level 3 Version 1 core
- PI(4,5)P2 [plasma membrane] [plasma membrane]: symbol species_179856; CHEBI:58456; Reactome R-ALL-179856. Derived from a Reactome SimpleEntity. This is a small compound
- GTP [cytosol] [cytosol]: symbol species_29438; CHEBI:37565; Reactome R-ALL-29438. Derived from a Reactome SimpleEntity. This is a small compound
- p-5Y-EGFRvIII:PLCG1 [plasma membrane] [plasma membrane]: symbol species_5637698; Reactome R-HSA-5637698; UniProt P19174 PLCG1; UniProt Q16543 CDC37; UniProt P07900 HSP90AA1; UniProt P00533 EGFR. Derived from a Reactome Complex. Here is Reactomes nested structure for this complex: (P19174, 4xQ16543, 4xP07900, 2xP00533). Reactome uses a nested structure for complexes, which cannot be fully represented in SBML Level 3 Version 1 core
- EGFRvIII mutant dimer [plasma membrane] [plasma membrane]: symbol species_1248010; Reactome R-HSA-1248010; UniProt Q16543 CDC37; UniProt P07900 HSP90AA1; UniProt P00533 EGFR. Derived from a Reactome Complex. Here is Reactomes nested structure for this complex: (4xQ16543, 4xP07900, 2xP00533). Reactome uses a nested structure for complexes, which cannot be fully represented in SBML Level 3 Version 1 core
- GRB2:GAB1 [cytosol] [cytosol]: symbol species_179849; Reactome R-HSA-179849; UniProt P62993 GRB2; UniProt Q13480 GAB1; Reactome R-MMU-179849; Reactome R-RNO-179849; Reactome R-CFA-179849; Reactome R-BTA-179849; Reactome R-SSC-179849. Derived from a Reactome Complex. Here is Reactomes nested structure for this complex: (P62993, Q13480). Reactome uses a nested structure for complexes, which cannot be fully represented in SBML Level 3 Version 1 core
- PIK3CA:PIK3R1 [cytosol] [cytosol]: symbol species_1806218; Reactome R-HSA-1806218; UniProt P27986 PIK3R1; UniProt P42336 PIK3CA; Reactome R-MMU-1806218; Reactome R-RNO-1806218; Reactome R-CFA-1806218; Reactome R-BTA-1806218; Reactome R-SSC-1806218. Derived from a Reactome Complex. Here is Reactomes nested structure for this complex: (P27986, P42336). Reactome uses a nested structure for complexes, which cannot be fully represented in SBML Level 3 Version 1 core
- EGF [extracellular region] [extracellular region]: symbol species_179863; UniProt P01133 EGF; Reactome R-HSA-179863; Reactome R-MMU-179863; Reactome R-RNO-179863; Reactome R-CFA-179863; Reactome R-SSC-179863; Reactome R-XTR-179863; Reactome R-GGA-179863. Derived from a Reactome EntityWithAccessionedSequence. This is a protein
- p-5Y-EGFRvIII:p-Y771,Y783,Y1254-PLCG1 [plasma membrane] [plasma membrane]: symbol species_5637706; Reactome R-HSA-5637706; UniProt P19174 PLCG1; UniProt Q16543 CDC37; UniProt P07900 HSP90AA1; UniProt P00533 EGFR. Derived from a Reactome Complex. Here is Reactomes nested structure for this complex: (P19174, 4xQ16543, 4xP07900, 2xP00533). Reactome uses a nested structure for complexes, which cannot be fully represented in SBML Level 3 Version 1 core
- Benzoquinoid ansamycins [cytosol] [cytosol]: symbol species_1217511; Reactome R-ALL-1217511. Derived from a Reactome DefinedSet. This is a list of alternative entities, any of which can perform the given function
- ADP [cytosol] [cytosol]: symbol species_29370; CHEBI:456216; Reactome R-ALL-29370. Derived from a Reactome SimpleEntity. This is a small compound
- EGFRvIII [plasma membrane] [plasma membrane]: symbol species_1214162; UniProt P00533 EGFR; Reactome R-HSA-1214162. Derived from a Reactome EntityWithAccessionedSequence. This is a protein EGFR V30_R297delinsG mutant of EGFR, commonly known as EGFRvIII, is found in ~25% high-grade glioblastomas and can also be found in squamous cell carcinoma of the lung. EGFRvIII lacks the ligand biding domain and is constitutively active.
- p21 RAS:GTP [plasma membrane] [plasma membrane]: symbol species_109783; Reactome R-HSA-109783; UniProt P01112 HRAS; UniProt P01116 KRAS; CHEBI:37565; UniProt P01111 NRAS; Reactome R-MMU-109783; Reactome R-RNO-109783; Reactome R-CFA-109783. Derived from a Reactome Complex. Here is Reactomes nested structure for this complex: (P01112, P01116, 37565, P01116, P01111). Reactome uses a nested structure for complexes, which cannot be fully represented in SBML Level 3 Version 1 core
- GRB2-1:SOS1 [cytosol] [cytosol]: symbol species_109797; Reactome R-HSA-109797; UniProt Q07889 SOS1; UniProt P62993 GRB2; Reactome R-MMU-109797; Reactome R-RNO-109797; Reactome R-CFA-109797; Reactome R-BTA-109797; Reactome R-SSC-109797. Derived from a Reactome Complex. Here is Reactomes nested structure for this complex: (Q07889, P62993). Reactome uses a nested structure for complexes, which cannot be fully represented in SBML Level 3 Version 1 core
- GDP [cytosol] [cytosol]: symbol species_29420; CHEBI:58189; Reactome R-ALL-29420. Derived from a Reactome SimpleEntity. This is a small compound
- p-5Y-EGFRvIII:SHC1 [plasma membrane] [plasma membrane]: symbol species_5637701; Reactome R-HSA-5637701; UniProt Q16543 CDC37; UniProt P07900 HSP90AA1; UniProt P00533 EGFR; UniProt P29353 SHC1. Derived from a Reactome Complex. Here is Reactomes nested structure for this complex: (4xQ16543, 4xP07900, 2xP00533, P29353). Reactome uses a nested structure for complexes, which cannot be fully represented in SBML Level 3 Version 1 core
- PI(3,4,5)P3 [plasma membrane] [plasma membrane]: symbol species_179838; CHEBI:57836; Reactome R-ALL-179838. Derived from a Reactome SimpleEntity. This is a small compound
- p-5Y-EGFRvIII:GRB2:GAB1:PI3K [plasma membrane] [plasma membrane]: symbol species_5637693; Reactome R-HSA-5637693; UniProt P62993 GRB2; UniProt Q16543 CDC37; UniProt P07900 HSP90AA1; UniProt P27986 PIK3R1; UniProt Q13480 GAB1; UniProt P00533 EGFR; UniProt P42336 PIK3CA. Derived from a Reactome Complex. Here is Reactomes nested structure for this complex: (P62993, 4xQ16543, 4xP07900, P27986, Q13480, 2xP00533, P42336). Reactome uses a nested structure for complexes, which cannot be fully represented in SBML Level 3 Version 1 core
- SHC1 [cytosol] [cytosol]: symbol species_74680; UniProt P29353 SHC1; Reactome R-HSA-74680; Reactome R-MMU-74680; Reactome R-RNO-74680; Reactome R-CFA-74680; Reactome R-BTA-74680; Reactome R-SSC-74680; Reactome R-DRE-74680. Derived from a Reactome EntityWithAccessionedSequence. This is a protein
- PLCG1 [plasma membrane] [plasma membrane]: symbol species_167682; UniProt P19174 PLCG1; Reactome R-HSA-167682; Reactome R-MMU-167682; Reactome R-RNO-167682; Reactome R-CFA-167682; Reactome R-BTA-167682; Reactome R-SSC-167682; Reactome R-DRE-167682. Derived from a Reactome EntityWithAccessionedSequence. This is a protein
- p-5Y-EGFRvIII:p-Y349,Y350-SHC1 [plasma membrane] [plasma membrane]: symbol species_5637703; Reactome R-HSA-5637703; UniProt Q16543 CDC37; UniProt P07900 HSP90AA1; UniProt P00533 EGFR; UniProt P29353 SHC1. Derived from a Reactome Complex. Here is Reactomes nested structure for this complex: (4xQ16543, 4xP07900, 2xP00533, P29353). Reactome uses a nested structure for complexes, which cannot be fully represented in SBML Level 3 Version 1 core
- p-5Y-EGFRvIII mutant dimer [plasma membrane] [plasma membrane]: symbol species_1248654; Reactome R-HSA-1248654; UniProt Q16543 CDC37; UniProt P07900 HSP90AA1; UniProt P00533 EGFR. Derived from a Reactome Complex. Here is Reactomes nested structure for this complex: (4xQ16543, 4xP07900, 2xP00533). Reactome uses a nested structure for complexes, which cannot be fully represented in SBML Level 3 Version 1 core
- ATP [cytosol] [cytosol]: symbol species_113592; CHEBI:30616; Reactome R-ALL-113592. Derived from a Reactome SimpleEntity. This is a small compound
- p-5Y-EGFRvIII:p-Y349,Y350-SHC1:GRB2:SOS1 [plasma membrane] [plasma membrane]: symbol species_5637704; Reactome R-HSA-5637704; UniProt Q07889 SOS1; UniProt Q16543 CDC37; UniProt P62993 GRB2; UniProt P07900 HSP90AA1; UniProt P00533 EGFR; UniProt P29353 SHC1. Derived from a Reactome Complex. Here is Reactomes nested structure for this complex: (Q07889, 4xQ16543, P62993, 4xP07900, 2xP00533, P29353). Reactome uses a nested structure for complexes, which cannot be fully represented in SBML Level 3 Version 1 core
- HSP90:Benzoquinoid ansamycins [cytosol] [cytosol]: symbol species_1218829; Reactome R-HSA-1218829; UniProt P07900 HSP90AA1. Derived from a Reactome Complex. Here is Reactomes nested structure for this complex: (2x7751, 2xP07900, 2x9828, 2x5984, 2x9829, 2x9827). Reactome uses a nested structure for complexes, which cannot be fully represented in SBML Level 3 Version 1 core
- p-5Y-EGFRvIII:GRB2:GAB1 [plasma membrane] [plasma membrane]: symbol species_5637694; Reactome R-HSA-5637694; UniProt P62993 GRB2; UniProt Q16543 CDC37; UniProt P07900 HSP90AA1; UniProt Q13480 GAB1; UniProt P00533 EGFR. Derived from a Reactome Complex. Here is Reactomes nested structure for this complex: (P62993, 4xQ16543, 4xP07900, Q13480, 2xP00533). Reactome uses a nested structure for complexes, which cannot be fully represented in SBML Level 3 Version 1 core
- CBL [cytosol] [cytosol]: symbol species_112199; UniProt P22681 CBL; Reactome R-HSA-112199; Reactome R-MMU-112199; Reactome R-RNO-112199; Reactome R-CFA-112199; Reactome R-BTA-112199; Reactome R-SSC-112199; Reactome R-DRE-112199. Derived from a Reactome EntityWithAccessionedSequence. This is a protein

Reactions
1. Binding of GRB2:SOS1 complex to phosphorylated EGFRvIII: GRB2-1:SOS1 [cytosol] [cytosol] + p-5Y-EGFRvIII mutant dimer [plasma membrane] [plasma membrane] => p-5Y-EGFRvIII:GRB2:SOS1 [plasma membrane] [plasma membrane]
   Reactome R-HSA-5637770, DOID:162, PMID 17646646
   Direct binding of GRB2:SOS1 complex to phosphorylated homodimers of EGFRvIII cancer mutant has not been tested. GRB2 binds to phosphorylated tyrosine residues Y1068 and Y1086 (corresponding to Y1092 and Y1110, respectively, when counting from the first amino acid of the EGFR precursor, prior to cleavage of the 24-amino acid signal peptide at the N-terminus). Phosphorylation of Y1068 (i.e. Y1092) has been directly demonstrated in EGFRvIII mutant (Huang et al. 2007).
2. PLC-gamma 1 binds to p-EGFRvIII mutant: p-5Y-EGFRvIII mutant dimer [plasma membrane] [plasma membrane] + PLCG1 [plasma membrane] [plasma membrane] => p-5Y-EGFRvIII:PLCG1 [plasma membrane] [plasma membrane]
   Reactome R-HSA-5637792, DOID:162, PMID 17372273
   Tyrosine residue Y992 (corresponding to Y1016 when counting from the first amino acid of the EGFR precursor, prior to cleavage of the 24-amino acid signal peptide at the N-terminus), a docking site for PLC-gamma 1 (PLCG1), is phosphorylated in EGFRvIII cancer mutant and expected to recruit PLC-gamma 1 in the same way as the wild-type EGFR receptor (Grandal et al. 2007).
3. EGFRvIII does not bind CBL: p-5Y-EGFRvIII mutant dimer [plasma membrane] [plasma membrane] + 2 CBL [cytosol] [cytosol] => (nothing)
   Reactome R-HSA-5637794, DOID:162, PMID 16969069, PMID 17372273
   In EGFRvIII mutant, Y1069 (i.e. Y1045 in the mature protein) is not phosphorylated (Han et al. 2006, Grandal et al. 2007). Han et al. detected no CBL binding to EGFRvIII mutant (Han et al. 2006), while Grandal et al. detected very little binding, which they explained by indirect recruitment of CBL to EGFRvIII through GRB2 (Grandal et al. 2007).
4. Ligand-independent dimerization of EGFRvIII mutant: 2 EGFRvIII mutant:HSP90:CDC37 [plasma membrane] [plasma membrane] => EGFRvIII mutant dimer [plasma membrane] [plasma membrane]
   Reactome R-HSA-1248002, DOID:162, PMID 11087732
   EGFRvIII mutant lacks the ligand binding domain and is therefore unable to bind EGFR ligands, but is able to dimerize spontaneously. Self-dimerization may be dependent on N-linked glycosylation.
5. SOS-mediated nucleotide exchange of RAS (mediated by GRB2:SOS1 in complex with p-EGFRvIII): p21 RAS:GDP [plasma membrane] [plasma membrane] + GTP [cytosol] [cytosol] => p21 RAS:GTP [plasma membrane] [plasma membrane] + GDP [cytosol] [cytosol]
   catalyst: p-5Y-EGFRvIII:GRB2:SOS1 [plasma membrane] [plasma membrane]
   Reactome R-HSA-5637806, GO:0005085, DOID:162, PMID 8530489
   Based on the wild-type EGFR signaling, it is assumed that the guanine nucleotide exchange factor SOS1 interacts with phosphorylated EGFRvIII mutant through the adaptor protein, GRB2. Upon formation of this complex, SOS1 activates RAS by promoting GDP release and GTP binding. Although this reaction has not been directly confirmed for EGFRvIII cancer mutant, RAS-MAPK signaling cascade is activated in cells expressing EGFRvIII (Montgomery et al.1995).
6. Trans-autophosphorylation of EGFRvIII mutant dimers: 10 ATP [cytosol] [cytosol] + EGFRvIII mutant dimer [plasma membrane] [plasma membrane] => p-5Y-EGFRvIII mutant dimer [plasma membrane] [plasma membrane] + 10 ADP [cytosol] [cytosol]
   catalyst: EGFRvIII mutant dimer [plasma membrane] [plasma membrane]
   Reactome R-HSA-1248655, GO:0004713, EC 2.7.10.2, DOID:162, PMID 16969069, PMID 17646646
   Upon dimerization, EGFRvIII mutants trans-autophosphorylate on tyrosine residues Y1016 i.e. Y992 in the mature protein, Y1092 i.e. Y1068 in the mature protein, Y1110 i.e. Y0186 in the mature protein, Y1172 i.e. Y1148 in the mature protein and Y1197 i.e. Y1173 in the mature protein, while the tyrosine residue Y1069 i.e. Y1045 in the mature protein, a docking site for CBL, remains either unphosphorylated or hypophosphorylated, allowing EGFRvIII to activate downstream signaling cascades while escaping downregulation.
7. Binding of PI3K to complex of GRB2:GAB1 and p-EGFRvIII: PIK3CA:PIK3R1 [cytosol] [cytosol] + p-5Y-EGFRvIII:GRB2:GAB1 [plasma membrane] [plasma membrane] => p-5Y-EGFRvIII:GRB2:GAB1:PI3K [plasma membrane] [plasma membrane]
   Reactome R-HSA-5637765, DOID:162, PMID 10648629
   EGFRvIII cancer mutant is assumed to recruit the PI3K complex PIK3CA:PIK3R1 in a manner similar to wild-type EGFR (Rodrigues et al. 2000).
8. Dissociation of phosphorylated PLC-gamma 1 from p-EGFRvIII mutant: p-5Y-EGFRvIII:p-Y771,Y783,Y1254-PLCG1 [plasma membrane] [plasma membrane] => p-4Y-PLCG1 [plasma membrane] [plasma membrane] + p-5Y-EGFRvIII mutant dimer [plasma membrane] [plasma membrane]
   Reactome R-HSA-5637800, DOID:162, PMID 17372273, PMID 10579907
   Once phosphorylated, PLC-gamma 1 is expected to dissociate from phosphorylated EGFRvIII cancer mutant and induce downstream signaling in the same way it does when activated by the wild-type EGFR. However, except for the phosphorylation of PLCG1 binding site in EGFRvIII (Grandal et al. 2007), other events involved in activation of PLCG1 signaling have not been studied in cells expressing EGFRvIII.
9. Conversion of PIP2 to PIP3 by PI3K bound to phosphorylated EGFRvIII: ATP [cytosol] [cytosol] + PI(4,5)P2 [plasma membrane] [plasma membrane] => PI(3,4,5)P3 [plasma membrane] [plasma membrane] + ADP [cytosol] [cytosol]
   catalyst: p-5Y-EGFRvIII:GRB2:GAB1:PI3K [plasma membrane] [plasma membrane]
   Reactome R-HSA-5637801, GO:0046934, EC 2.7.1.153, DOID:162, PMID 12944901, PMID 15077177
   The kinase activity of PI3K mediates the phosphorylation of PIP2 to form PIP3. It is assumed that EGFRvIII cancer mutant induces PI3K/AKT signaling in a manner similar to wild-type EGFR. Accordingly, activation of PI3K/AKT signaling cascade has been demonstrated in cells expressing EGFRvIII (Lammering et al. 2003, Li et al. 2004)
10. HSP90 is inactivated by binding to benzaquinoid ansamycins: HSP90 [cytosol] [cytosol] + 2 Benzoquinoid ansamycins [cytosol] [cytosol] => HSP90:Benzoquinoid ansamycins [cytosol] [cytosol]
   Reactome R-HSA-1218824, DOID:162, PMID 9108479
   Benzoquinoid ansamycins (geldanamycin, herbimycin, and geldanamycin derivatives 17-AAG, 17-DMAG and IPI-504) are antitumor antibiotics that inactivate HSP90 by binding to its substrate-binding pocket.
11. Phosphorylation of PLC-gamma 1 by p-EGFRvIII mutant: 4 ATP [cytosol] [cytosol] + p-5Y-EGFRvIII:PLCG1 [plasma membrane] [plasma membrane] => p-5Y-EGFRvIII:p-Y771,Y783,Y1254-PLCG1 [plasma membrane] [plasma membrane] + 4 ADP [cytosol] [cytosol]
   catalyst: p-5Y-EGFRvIII:PLCG1 [plasma membrane] [plasma membrane]
   Reactome R-HSA-5637795, GO:0004713, EC 2.7.10.2, DOID:162, PMID 2472219, PMID 1689311
   Once recruited, PLC-gamma 1 is assumed to be phosphorylated by EGFRvIII cancer mutant in the same way it is phosphorylated by the wild-type EGFR (Meisenhelder et al. 1989, Wahl et al. 1990).
12. Phosphorylation of SHC1 by p-5Y-EGFRvIII: p-5Y-EGFRvIII:SHC1 [plasma membrane] [plasma membrane] + 2 ATP [cytosol] [cytosol] => p-5Y-EGFRvIII:p-Y349,Y350-SHC1 [plasma membrane] [plasma membrane] + 2 ADP [cytosol] [cytosol]
   catalyst: p-5Y-EGFRvIII:SHC1 [plasma membrane] [plasma membrane]
   Reactome R-HSA-5637796, GO:0004713, EC 2.7.10.2, DOID:162, PMID 8036006, PMID 7535773
   EGFRvIII cancer mutant was not directly tested for its ability to phosphorylate SHC1, but is assumed to interact with SHC1 in the same way as the wild-type EGFR protein (Soler et al. 1994, VanderKuur et al. 1995).
13. Phosphorylated SHC1 in complex with p-5Y-EGFRvIII recruits GRB2:SOS1 complex: GRB2-1:SOS1 [cytosol] [cytosol] + p-5Y-EGFRvIII:p-Y349,Y350-SHC1 [plasma membrane] [plasma membrane] => p-5Y-EGFRvIII:p-Y349,Y350-SHC1:GRB2:SOS1 [plasma membrane] [plasma membrane]
   Reactome R-HSA-5637798, DOID:162, PMID 8493579
   Recruitment of GRB2:SOS1 complex by SHC1 bound to phosphorylated dimers of EGFRvIII cancer mutant has not been directly tested, but is assumed to happen in the same way it happens with the SHC1 bound to the phosphorylated homodimer of wild-type EGFR (Chardin et al. 1993).
14. SOS-mediated nucleotide exchange of RAS (mediated by GRB2:SOS1 in complex with phosphorylated SHC1 and p-EGFRvIII): p21 RAS:GDP [plasma membrane] [plasma membrane] + GTP [cytosol] [cytosol] => p21 RAS:GTP [plasma membrane] [plasma membrane] + GDP [cytosol] [cytosol]
   catalyst: p-5Y-EGFRvIII:p-Y349,Y350-SHC1:GRB2:SOS1 [plasma membrane] [plasma membrane]
   Reactome R-HSA-5637808, GO:0005085, DOID:162, PMID 8530489
   SOS1 is the guanine nucleotide exchange factor (GEF) for RAS. SOS1, recruited by GRB2 bound to p-SHC1:p-EGFRvIII mutant, is assumed to activate RAS nucleotide exchange from the inactive form (bound to GDP) to an active form (bound to GTP). Although this reaction has not been shown to occur directly for EGFRvIII cancer mutant, activation of RAF/MAP kinase cascade has been demonstrated in cells expressing EGFRvIII (Montgomery et al. 1995).
15. EGFRvIII mutant binds chaperone proteins HSP90 and CDC37: CDC37 [cytosol] [cytosol] + HSP90 [cytosol] [cytosol] + EGFRvIII [plasma membrane] [plasma membrane] => EGFRvIII mutant:HSP90:CDC37 [plasma membrane] [plasma membrane]
   Reactome R-HSA-1247999, DOID:162, PMID 12471035
   Association of EGFRvIII mutant with HSP90 chaperone protein and its co-chaperone CDC37 is necessary for the proper functioning of mutant EGFR.
16. Binding of GRB2:GAB1 complex to p-EGFRvIII mutant: p-5Y-EGFRvIII mutant dimer [plasma membrane] [plasma membrane] + GRB2:GAB1 [cytosol] [cytosol] => p-5Y-EGFRvIII:GRB2:GAB1 [plasma membrane] [plasma membrane]
   Reactome R-HSA-5637764, DOID:162, PMID 17646646
   Direct binding of the GRB2:GAB1 complex to phosphorylated homodimers of EGFRvIII cancer mutant has not been tested. This complex is recruted to EGFR via GRB2 binding to phosphorylated tyrosine residues Y1068 and Y1086 (corresponding to Y1092 and Y1110, respectively, when counting from the first amino acid of the EGFR precursor, prior to cleavage of the 24-amino acid signal peptide at the N-terminus). Phosphorylation of Y1068 (i.e. Y1092) has been directly demonstrated in EGFRvIII mutant (Huang et al. 2007).
17. EGFRvIII cancer variant does not bind EGF ligand: EGF [extracellular region] [extracellular region] + EGFRvIII mutant:HSP90:CDC37 [plasma membrane] [plasma membrane] => (nothing)
   Reactome R-HSA-5638137, DOID:162, PMID 11087732
   EGFRvIII mutant lacks the ligand binding domain and is therefore unable to bind EGFR ligands (Fernandes et al. 2001).
18. Binding of SHC1 to p-5Y-EGFRvIII: p-5Y-EGFRvIII mutant dimer [plasma membrane] [plasma membrane] + SHC1 [cytosol] [cytosol] => p-5Y-EGFRvIII:SHC1 [plasma membrane] [plasma membrane]
   Reactome R-HSA-5637766, DOID:162, PMID 17372273, PMID 16969069, PMID 17646646
   SHC1 (Src homology 2 domain-containing transforming protein) is known to bind two phosphorylated tyrosine docking sites of EGFR: Y1148 and Y1173 (corresponding to Y1172 and Y1197 when counting from the first amino acid of EGFR precursor, before the cleavage of the 24-amino acid signal peptide at the N-terminus takes place). Phosphorylation of Y1173 tyrosine residue was directly demonstrated in EGFRvIII mutant (Han et al. 2006, Grandal et al. 2007) as well as the phosphorylation of Y1148 (Huang et al. 2007). Binding of SHC1 to EGFRvIII cancer mutant has not been tested but SHC1 is assumed to bind EGFRvIII in the same way it binds wild-type EGFR.